Organism: Homo sapiens

Regulation collected from pathway and interaction resources:
1. Signalling regulators without a cited paper, each activates [this gene product]: NOS2 [Wang]
2. Binding partners, no direction known: ATG101 [HINT, SPIKE; PMID 33961781, 35271311, 20562859]; ATG13 [SPIKE; PMID 20562859]; BRK1 [HINT, HuRI, IntAct; PMID 33961781, 32296183]; CCHCR1 [HINT, HuRI, IntAct; PMID 33961781, 25416956, 32296183]; [this gene product] [HINT, HPRD, HuRI, IntAct, Lit-BM-17; PMID 11679589, 18767159, 25416956, 32296183]; LNX1 [HuRI, IntAct; PMID 25416956, 29892012, 32296183]; RB1CC1 [SPIKE; PMID 20562859]; SDCBP [HuRI, IntAct; PMID 25416956, 32296183]; WASHC3 [HINT, HuRI, IntAct; PMID 33961781, 16189514, 25416956, 31515488, 32296183]

Intercellular roles and location: intracellular

Target: HSBP1
Identifier: O75506
Protein name: Heat shock factor-binding protein 1